Anhalonidine (cpd16511) in ModelSEED biochemistry

formula C12H18NO3, charge 1, mass 223.0; SMILES COc1cc2c(c(O)c1OC)C(C)[NH2+]CC2; InChIKey PRNZAMQMBOFSJY-UHFFFAOYSA-O

KEGG C16704

Formed in:
- Dopamine => Anhalonidine (rxn12156)
Consumed in:
- S-Adenosyl-L-methionine + Anhalonidine <=> S-Adenosyl-homocysteine + H+ + Anhalonine (rxn12092, EC 2.1.1.-)